# O-Phospho-microsomal-membrane protein
KEGG compound C04391

## Properties
Formula: C4H7N2O6PR2

## Reactions
Diphosphate + Microsomal-membrane protein <=> Orthophosphate + O-Phospho-microsomal-membrane protein (R04312, EC 2.7.99.1)

## Comment
Generic compound in reaction hierarchy

## Cross-references
PubChem: 7031
